Organism: Streptococcus gordonii (strain Challis / ATCC 35105 / BCRC 15272 / CH1 / DL1 / V288)

Member: Phosphatidylglycerol--prolipoprotein diacylglyceryl transferase, gene lgt (SGO_0737), UniProt A8AW76, EC 2.5.1.145
  L-cysteinyl-[prolipoprotein] + a 1,2-diacyl-sn-glycero-3-phospho-(1'-sn-glycerol) = an S-1,2-diacyl-sn-glyceryl-L-cysteinyl-[prolipoprotein] + sn-glycerol 1-phosphate + H(+) [RHEA:56712]
  Location: Cell membrane; Multi-pass membrane protein
  Function: Catalyzes the transfer of the diacylglyceryl group from phosphatidylglycerol to the sulfhydryl group of the N-terminal cysteine of a prolipoprotein, the first step in the formation of mature lipoproteins.
  Evidence for the pathway: by sequence model

Pathway: lipoprotein biosynthesis (diacylglyceryl transfer) (protein modification) in Streptococcus gordonii (strain Challis / ATCC 35105 / BCRC 15272 / CH1 / DL1 / V288).
